A compound

Properties:
- Formula: C16H29N2O11PR2(C5H8O6PR)n

Reactions:
- ATP + L-Lysine + tRNA(Pyl) <=> AMP + Diphosphate + this compound (R07646)

This compound is L-Lysyl-tRNA(Pyl).
KEGG compound C16140

Comment:
- Generic compound in reaction hierarchy
- Pyl = Pyrrolysine

Cross-references:
- PubChem: 47205450
- ChEBI: 80350
